Drug: Mirisetron maleate (USAN)
KEGG drug D05050

## Properties
- Formula: C24H31N3O2. C4H4O4
- Exact mass: 509.2526
- Mol weight: 509.59

## Efficacy
- Antianxiety

## Pathways of the targets
- Serotonergic synapse (hsa04726)

## Classification
- Target-based classification of drugs > Ion channels > Ligand-gated ion channels > Serotonin > HTR3

## Cross-references
- CAS: 148611-75-0
- PubChem: 47206777
- LigandBox: D05050
